Reaction: 3-hydroxypimeloyl-[acp]-methyl-ester:NADP+ oxidoreductase
KEGG reaction R10120

Equation:
3-Ketopimeloyl-[acp] methyl ester + NADPH + H+ <=> 3-Hydroxypimeloyl-[acp] methyl ester + NADP+

Compounds:
* NADPH (C00005, C21H30N7O17P3)
* NADP+ (C00006, C21H29N7O17P3)
* H+ (C00080, H)
* 3-Ketopimeloyl-[acp] methyl ester (C20376, C8H11O4SR)
* 3-Hydroxypimeloyl-[acp] methyl ester (C20377, C8H13O4SR)

Substrate-product pairs:
* NADPH / NADP+ (RC00001)
* 3-Ketopimeloyl-[acp] methyl ester / 3-Hydroxypimeloyl-[acp] methyl ester (RC00029)

Pathways:
* Biotin metabolism (map00780)
* Metabolic pathways (map01100)
* Biosynthesis of cofactors (map01240)

Modules:
* Pimeloyl-ACP biosynthesis, BioC-BioH pathway, malonyl-ACP => pimeloyl-ACP (M00572)

Enzymes:
* 3-oxoacyl-[acyl-carrier-protein] reductase (EC 1.1.1.100)

Orthologs:
* 3-oxoacyl-[acyl-carrier protein] reductase (fabG, OAR1, K00059): budding yeast OAR1; Arabidopsis AT1G24360, AT3G03980, AT3G04000, AT4G13180, AT5G18210; E. coli fabG
